RHEA:62444: L-arginine:L-lysine amidinotransferase

Enzyme classification: EC 2.1.4.3, L-arginine:L-lysine amidinotransferase
Equation: L-canavanine + L-ornithine = L-canaline + L-arginine + H(+)
Left side:
- L-canavanine [L-canavanine(1+)]: CHEBI:78902; formula C5H13N4O3, charge 1; SMILES NC(=[NH2+])NOCC[C@H]([NH3+])C(=O)[O-]
- L-ornithine [L-ornithinium(1+)]: CHEBI:46911; formula C5H13N2O2, charge 1; SMILES [NH3+]CCC[C@H]([NH3+])C(=O)[O-]
Right side:
- L-canaline [L-canaline zwitterion]: CHEBI:145769; formula C4H10N2O3, charge 0; SMILES NOCC[C@H]([NH3+])C(=O)[O-]
- L-arginine [L-argininium(1+)]: CHEBI:32682; formula C6H15N4O2, charge 1; SMILES NC(=[NH2+])NCCC[C@H]([NH3+])C(=O)[O-]
- H(+) [hydron]: CHEBI:15378; formula H, charge 1; SMILES [H+]
Reaction SMILES (left to right): NC(=[NH2+])NOCC[C@H]([NH3+])C(=O)[O-].[NH3+]CCC[C@H]([NH3+])C(=O)[O-]>>NOCC[C@H]([NH3+])C(=O)[O-].NC(=[NH2+])NCCC[C@H]([NH3+])C(=O)[O-].[H+]
Status: approved, chemically balanced.

Enzymes curated in Swiss-Prot (1 proteins, 1 organisms):
- Pseudomonas savastanoi pv. phaseolicola (Pseudomonas syringae pv. phaseolicola): amtA, L-arginine:L-lysine amidinotransferase (Q9RBU1; experimental; PMID:27419063)

Literature: PMID:27419063
